Regulon: LutR regulon
Species: Oceanobacillus iheyensis HTE831
Database: RegPrecise 3
Biological process: Lactate utilization
Effector: L-lactate
Regulator family: GntR/Others
Regulator locus tag: OB0369
Regulog: LutR - Bacillales
Regulator type: Transcription factor
Regulation mode: repressor
Size: 5 genes in 1 operons
Method: comparative genomics reconstruction; positions are relative to the first gene's start codon

Regulated operons:
- lutP-lutR-lutA-lutB-lutC. Site: AAGGTCATCAGATGACCTT at -71 (score 6.5). Genes: lutP (OB0368): L-lactate permease; lutR (OB0369): Transcriptional regulator of L-lactate utilization, GntR family; lutA (OB0370): Predicted L-lactate dehydrogenase, Fe-S oxidoreductase subunit; lutB (OB0371): Predicted L-lactate dehydrogenase, Iron-sulfur cluster-binding subunit; lutC (OB0372): Predicted L-lactate dehydrogenase, hypothetical protein subunit.
